Curated chemical-gene interactions, Comparative Toxicogenomics Database
Organism: Homo sapiens

Effects on cell and tissue processes:
- the compound results in increased calcium-mediated signaling, in Cells, Cultured, Dermis, Fibroblasts (PMID 15652534)

Compound: 17-phenylprostaglandin F2alpha (MeSH C027042)
